gamma-Aminobutyric Acid
Tegillarca granosa, Comparative Toxicogenomics Database, MeSH D005680

Effects on cell and tissue processes:
- [bisphenol A results in increased neurotransmitter metabolic process] which results in increased abundance of gamma-Aminobutyric Acid, in Gills (PMID 32806413)
- Polystyrenes promotes the reaction [[bisphenol A results in increased neurotransmitter metabolic process] which results in increased abundance of gamma-Aminobutyric Acid], in Hemocytes (PMID 32806413)
